EC 2.7.1.172: protein-ribulosamine 3-kinase (BRENDA)
Reaction: ATP + [protein]-N6-D-ribulosyl-L-lysine = ADP + [protein]-N6-(3-O-phospho-D-ribulosyl)-L-lysine
Class: Transferases > Transferring phosphorus-containing groups > Phosphotransferases with an alcohol group as acceptor
Synonyms: FN3K-related protein, FN3K-RP, Fn3KRP, fructosamine 3-kinase-related protein, fructosamine-3-kinase-related protein, fructosamine-3-kinase–related protein, ketosamine 3-kinase 2, ribulosamine/erythrulosamine 3-kinase

Protein in Homo sapiens: FN3KRP (Q9HA64) [Collard 2004a, Payne 2008, Collard 2004b, Inaba 2018]
Natural substrates and products in Homo sapiens: FN3K-RP can act inside erythrocytes as a deglycating enzyme by converting ketoamines into unstable phosphate esters. Potential physiological substrates are psicosamines, which appear to be formed slowly from fructosamines [Collard 2004a]; ATP + [protein]-N6-D-psicosyl-L-lysine -> ADP + [protein]-N6-(O3-phosphono-D-psicosyl)-L-lysine (ketosamine-3-kinase 2 plays a role in freeing proteins from ribulosamines or psicosamines, which might arise in a several step process, from the reaction of amines with glucose and/or glycolytic intermediates. This role is shared by fructosamine-3-kinase (ketosamine-3-kinase 1), which has, in addition, the unique capacity to phosphorylate fructosamines) [Collard 2004b]; ATP + [protein]-N6-D-ribulosyl-L-lysine -> ADP + [protein]-N6-(3-O-phospho-D-ribulosyl)-L-lysine (ketosamine-3-kinase 2 plays a role in freeing proteins from ribulosamines or psicosamines, which might arise in a several step process, from the reaction of amines with glucose and/or glycolytic intermediates. This role is shared by fructosamine-3-kinase (ketosamine-3-kinase 1), which has, in addition, the unique capacity to phosphorylate fructosamines) [Collard 2004b]; ATP + (R)-1-(5-(3-amino-4-hydroxy-3-methylbutyl)-1-methyl-1H-pyrrol-2-yl)-4-(p-tolyl)butan-1-one => ADP + (2R)-2-amino-2-methyl-4-(1-methyl)-5-[4-(4-methylphenyl)butanoyl]-1H-pyrrol-2-yl)butyl dihydrogen phosphate (CS-0777) [Inaba 2018]; ATP + [protein]-N6-D-ribulosyl-L-lysine -> ADP + [protein]-N6-(3-O-phospho-D-ribulosyl)-L-lysine [Inaba 2018]
Substrates and products in Homo sapiens: FN3K-RP progressively phosphorylates haemoglobin from erythrocytes that had been incubated with allose or ribose [Collard 2004a]; ATP + [lysozyme]-N6-D-psicosyl-L-lysine -> ADP + [lysozyme]-N6-(O3-phosphono-D-psicosyl)-L-lysine (in contrast with free psicose-lysine, not all psicosamine residues in the glycated lysozyme substrate would be expected to be accessible to the Fn3KRP active site. In addition, local charge effects may influence the relative affinity for psicosamine residues at different sites in the lysozyme substrate) [Payne 2008]; ATP + 1-deoxy-1-morpholin-4-yl-D-psicose -> ADP + 1-deoxy-1-morpholin-4-yl-3-O-phosphono-D-psicose [Collard 2004b]; ATP + 1-deoxy-1-morpholin-4-yl-D-ribulose -> ADP + 1-deoxy-1-morpholin-4-yl-3-O-phosphono-D-ribulose [Collard 2004b]; ATP + N6-D-psicosyl-L-lysine -> ADP + N6-(O3-phosphono-D-psicosyl)-L-lysine [Collard 2004b]; ATP + [protein]-N6-D-psicosyl-L-lysine -> ADP + [protein]-N6-(O3-phosphono-D-psicosyl)-L-lysine [Collard 2004b]; ATP + [protein]-N6-D-ribulosyl-L-lysine -> ADP + [protein]-N6-(3-O-phospho-D-ribulosyl)-L-lysine [Collard 2004b]; FN3K-RP does not phosphorylate fructoselysine, 1-deoxy-1-morpholin-4-yl-D-fructose, or lysozyme glycated with glucose [Collard 2004b]
Cofactors in Homo sapiens: ATP [Inaba 2018]
Metals and ions in Homo sapiens: Mg2+ (required) [Inaba 2018]
Inhibitors (-) in Homo sapiens: 1-deoxy-1-morpholinopsicose (competitive inhibitor) [Collard 2004a]; 5'-p-[(fluorosulfonyl)benzoyl]adenosine (incubation of 0.7 mg/ml Fn3KRP with 0.5 mM inhibitor results in significant activity loss compared with controls. The inhibitor inactivates Fn3KRP by modification of residues at the nucleotide-binding site) [Payne 2008]; 1-deoxy-1-morpholin-4-yl-D-psicose [Collard 2004b]; 1-deoxy-1-morpholin-4-yl-D-ribulose [Collard 2004b]; N6-D-psicosyl-L-lysine [Collard 2004b]
IC50 in Homo sapiens: 0.0064 mM for 1-deoxy-1-morpholin-4-yl-D-ribulose (pH 7.8, 30°C, phosphorylation of lysozyme glycated with allose) [Collard 2004b]; 0.48 mM for N6-D-psicosyl-L-lysine (pH 7.8, 30°C, phosphorylation of lysozyme glycated with allose) [Collard 2004b]; 0.58 mM for 1-deoxy-1-morpholin-4-yl-D-psicose (pH 7.8, 30°C, phosphorylation of lysozyme glycated with allose) [Collard 2004b]
KM in Homo sapiens: 0.42 mM for [lysozyme]-N6-D-psicosyl-L-lysine (pH 7.8, 30°C) [Payne 2008]; 0.0035 mM for 1-deoxy-1-morpholin-4-yl-D-ribulose (pH 7.8, 30°C) [Collard 2004b]; 0.16 mM for 1-deoxy-1-morpholin-4-yl-D-psicose (pH 7.8, 30°C) [Collard 2004b]; 0.27 mM for N6-D-psicosyl-L-lysine (pH 7.8, 30°C) [Collard 2004b]; Michaelis-Menten kinetics [Inaba 2018]; 1.06 mM for (R)-1-(5-(3-amino-4-hydroxy-3-methylbutyl)-1-methyl-1H-pyrrol-2-yl)-4-(p-tolyl)butan-1-one (pH 7.4, 37°C, recombinant enzyme FN3K-RP) [Inaba 2018]
Function in Homo sapiens: physiological function (FN3K-RP can act inside erythrocytes as a deglycating enzyme by converting ketoamines into unstable phosphate esters. Potential physiological substrates are psicosamines, which appear to be formed slowly from fructosamines) [Collard 2004a]; physiological function (CS-0777, a candidate compound for autoimmune diseases, becomes phosphorylated to an active metabolite, M1, by fructosamine 3-kinase (FN3K, EC 2.7.1.171) and FN3K-related protein (FN3K-RP), and (2R)-2-amino-2-methyl-4-(1-methyl)-5-[4-(4-methylphenyl)butanoyl]-1H-pyrrol-2-yl)butyl dihydrogen phosphate is reverted back to CS-0777 by alkaline phosphatase (ALP) in the body) [Inaba 2018]
Localisation in Homo sapiens: microsome [Inaba 2018]
Source tissue in Homo sapiens: erythrocyte (activity of fructosamine 3-kinase-related protein is several-fold higher than fructosamine 3-kinase) [Collard 2004a]; lung cancer cell line [Payne 2008]; blood platelet [Inaba 2018]; erythrocyte [Inaba 2018]; kidney [Inaba 2018]; liver [Inaba 2018]; lung [Inaba 2018]; small intestine [Inaba 2018]
Subunits in Homo sapiens: x * 34412, calculated from sequence [Collard 2004b]
Molecular weight in Homo sapiens: 34412 Da (x * 34412, calculated from sequence) [Collard 2004b]
pH optimum in Homo sapiens: 7.8 (assay at) [Payne 2008]; 7.4 (assay at) [Inaba 2018]
Temperature optimum in Homo sapiens: 30 °C (assay at) [Payne 2008]; 37 °C (assay at) [Inaba 2018]
Cloning in Homo sapiens: expression in Escherichia coli [Payne 2008]; human FN3K-RP is transfected in human embryonic kidney cells and expressed [Collard 2004b]
Purification in Homo sapiens: recombinant enzyme [Payne 2008]; recombinant enzyme, partially purified by chromatography on Blue Sepharose [Collard 2004b]
Names used in Homo sapiens: FN3K-RP [Collard 2004a, Collard 2004b, Inaba 2018]; fructosamine 3-kinase-related protein [Collard 2004a, Payne 2008]; FN3K-related protein [Payne 2008, Collard 2004b, Inaba 2018]; Fn3KRP [Payne 2008]; fructosamine-3-kinase-related protein [Collard 2004b]; ketosamine 3-kinase 2 [Collard 2004b]

Protein in Mus musculus: Fn3krp (Q8K274) [Collard 2004b]
Source tissue in Mus musculus: bone marrow (highest levels of expression in bone marrow, brain, spleen, kidney, and lens) [Collard 2004b]; brain (highest levels of expression in bone marrow, brain, spleen, kidney, and lens) [Collard 2004b]; heart (expressed at low levels) [Collard 2004b]; kidney (highest levels of expression in bone marrow, brain, spleen, kidney, and lens) [Collard 2004b]; lens (highest levels of expression in bone marrow, brain, spleen, kidney, and lens) [Collard 2004b]; liver (expressed at low levels) [Collard 2004b]; lung [Collard 2004b]; no expression is observed in the intestinal mucosa [Collard 2004b]; skeletal muscle (expressed at low levels) [Collard 2004b]; spleen (highest levels of expression in bone marrow, brain, spleen, kidney, and lens) [Collard 2004b]; testis [Collard 2004b]; thymus [Collard 2004b]
Subunits in Mus musculus: x * 34440, calculated from sequence [Collard 2004b]
Molecular weight in Mus musculus: 34440 Da (x * 34440, calculated from sequence) [Collard 2004b]
Cloning in Mus musculus: human FN3K-RP is transfected in human embryonic kidney cells and expressed [Collard 2004b]
Purification in Mus musculus: recombinant enzyme, partially purified by chromatography on Blue Sepharose [Collard 2004b]
Names used in Mus musculus: FN3K-related protein [Collard 2004b]; FN3K-RP [Collard 2004b]; fructosamine-3-kinaserelated protein [Collard 2004b]; ketosamine 3-kinase 2 [Collard 2004b]

Protein in Spinacia oleracea: studied in [Fortpied 2005]
Substrates and products in Spinacia oleracea: ATP + N6-D-erythrulosyl-L-lysine -> ADP + N6-(O3-phosphono-D-erythrulosyl)-L-lysine [Fortpied 2005]; ATP + N6-D-ribulosyl-L-lysine -> ADP + N6-(O3-phosphono-D-ribulosyl)-L-lysine [Fortpied 2005]; ATP + [lysozyme]-N6-D-erythrulosyl-L-lysine -> ADP + [lysozyme]-N6-(O3-phosphono-D-erythrulosyl)-L-lysine [Fortpied 2005]; ATP + [lysozyme]-N6-D-ribulosyl-L-lysine -> ADP + [lysozyme]-N6-(O3-phosphono-D-ribulosyl)-L-lysine [Fortpied 2005]; ribuloseglycine, ribulosevaline and ribuloseleucine are phosphorylated at 510% of the rate observed with 1 mM ribuloselysine, whereas no detectable phosphorylation (<1% of the rate observed with ribuloselysine) is observed with fructoselysine, deoxymorpholinofructose, D-ribulose and D-erythrulose. The purified enzyme does not phosphorylate protein-bound fructosamines, psicosamines or ribulosamine 5-phosphates, but does act on protein-bound ribulosamines and erythrulosamines [Fortpied 2005]
Inhibitors (-) in Spinacia oleracea: 1-deoxy-1-morpholino-D-ribulose (0.25 mM, 50% inhibition) [Fortpied 2005]; neither fructosamines (fructoselysine and deoxymorpholinofructose) nor psicoselysine affect the enzymatic activity at concentrations up to 1 mM. No inhibition is observed with ribulosamines bound to the alpha-amino groups of glycine, valine or leucine, or with D-ribulose or D-erythrulose (all tested at 1 mM) [Fortpied 2005]; ribuloselysine (0.1 mM, 50% inhibition) [Fortpied 2005]
KM in Spinacia oleracea: 0.008 mM for [lysozyme]-N6-D-erythrulosyl-L-lysine (pH 7.1, 30°C) [Fortpied 2005]; 0.119 mM for N6-D-ribulosyl-L-lysine (pH 7.1, 30°C) [Fortpied 2005]; 0.279 mM for N6-D-erythrulosyl-L-lysine (pH 7.1, 30°C) [Fortpied 2005]; 0.659 mM for [lysozyme]-N6-D-ribulosyl-L-lysine (pH 7.1, 30°C) [Fortpied 2005]
Specific activity in Spinacia oleracea: 0.174 µmol/min/mg (pH 7.1, 30°C, substrate: N5-D-ribulosyl-L-lysine) [Fortpied 2005]
Source tissue in Spinacia oleracea: leaf [Fortpied 2005]
Molecular weight in Spinacia oleracea: 25000 Da (gel filtration) [Fortpied 2005]
pH optimum in Spinacia oleracea: 7.1 (assay at) [Fortpied 2005]
Temperature optimum in Spinacia oleracea: 30 °C (assay at) [Fortpied 2005]
Cloning in Spinacia oleracea: produced in Escherichia coli as an N-terminal fusion protein with His6 tag [Fortpied 2005]
Names used in Spinacia oleracea: ribulosamine/erythrulosamine 3-kinase [Fortpied 2005]

Protein in Rattus norvegicus: studied in [Delplanque 2004]
Source tissue in Rattus norvegicus: brain [Delplanque 2004]; erythrocyte [Delplanque 2004]; heart [Delplanque 2004]; kidney [Delplanque 2004]; liver [Delplanque 2004]; lung [Delplanque 2004]; skeletal muscle (low activity) [Delplanque 2004]; spleen [Delplanque 2004]; testis [Delplanque 2004]; thymus [Delplanque 2004]
pH optimum in Rattus norvegicus: 7.8 (assay at) [Delplanque 2004]
Temperature optimum in Rattus norvegicus: 30 °C (assay at) [Delplanque 2004]
Purification in Rattus norvegicus: partial [Delplanque 2004]
Names used in Rattus norvegicus: FN3K-related protein [Delplanque 2004]; FN3K-RP [Delplanque 2004]

Protein in Arabidopsis thaliana: studied in [Fortpied 2005]
Substrates and products in Arabidopsis thaliana: ATP + N6-D-erythrulosyl-L-lysine -> ADP + N6-(O3-phosphono-D-erythrulosyl)-L-lysine [Fortpied 2005]; ATP + N6-D-ribulosyl-L-lysine -> ADP + N6-(O3-phosphono-D-ribulosyl)-L-lysine [Fortpied 2005]; ATP + [lysozyme]-N6-D-erythrulosyl-L-lysine -> ADP + [lysozyme]-N6-(O3-phosphono-D-erythrulosyl)-L-lysine [Fortpied 2005]; ATP + [lysozyme]-N6-D-ribulosyl-L-lysine -> ADP + [lysozyme]-N6-(O3-phosphono-D-ribulosyl)-L-lysine [Fortpied 2005]; the enzyme does not act on fructosy-L-lysine or lysozyme glycated with glucose or allose [Fortpied 2005]
KM in Arabidopsis thaliana: 0.025 mM for N6-D-erythrulosyl-L-lysine (pH 7.1, 30°C) [Fortpied 2005]; 0.104 mM for [lysozyme]-N6-D-erythrulosyl-L-lysine (pH 7.1, 30°C) [Fortpied 2005]; 0.135 mM for N6-D-ribulosyl-L-lysine (pH 7.1, 30°C) [Fortpied 2005]; 0.274 mM for [lysozyme]-N6-D-ribulosyl-L-lysine (pH 7.1, 30°C) [Fortpied 2005]
pH optimum in Arabidopsis thaliana: 7.1 (assay at) [Fortpied 2005]
Temperature optimum in Arabidopsis thaliana: 30 °C (assay at) [Fortpied 2005]
Cloning in Arabidopsis thaliana: produced in Escherichia coli as an N-terminal fusion protein with His6 tag [Fortpied 2005]
Names used in Arabidopsis thaliana: ribulosamine/erythrulosamine 3-kinase [Fortpied 2005]

Protein in Enterococcus faecium / Lactiplantibacillus plantarum / Staphylococcus aureus / Thermus thermophilus: studied in [Gemayel 2007]
Substrates and products in Enterococcus faecium / Lactiplantibacillus plantarum / Staphylococcus aureus / Thermus thermophilus: acts best on free lysine and cadaverine derivatives, but not on ribulosamines bound to the alpha amino group of amino acids. Phosphorylates protein-bound ribulosamines or erythrulosamines, but not protein-bound fructosamines [Gemayel 2007]
Cloning in Enterococcus faecium / Lactiplantibacillus plantarum / Staphylococcus aureus / Thermus thermophilus: expression in Escherichia coli [Gemayel 2007]
Names used in Enterococcus faecium / Lactiplantibacillus plantarum / Staphylococcus aureus / Thermus thermophilus: ribulosamine/erythrulosamine 3-kinase [Gemayel 2007]

References:
[Collard 2004a] Collard, F.; Wiame, E.; Bergans, N.; Fortpied, J.; Vertommen, D.; Vanstapel, F.; Delpierre, G.; van Schaftingen, E. Fructosamine 3-kinase-related protein and deglycation in human erythrocytes (2004), Biochem. J., 382, 137-143.
[Fortpied 2005] Fortpied, J.; Gemayel, R.; Stroobant, V.; van Schaftingen, E. Plant ribulosamine/erythrulosamine 3-kinase, a putative protein-repair enzyme (2005), Biochem. J., 388, 795-802.
[Payne 2008] Payne, L.S.; Brown, P.M.; Middleditch, M.; Baker, E.; Cooper, G.J.; Loomes, K.M. Mapping of the ATP-binding domain of human fructosamine 3-kinase-related protein by affinity labelling with 5'-[p-(fluorosulfonyl)benzoyl]adenosine (2008), Biochem. J., 416, 281-288.
[Collard 2004b] Collard, F.; Delpierre, G.; Stroobant, V.; Matthijs, G.; van Schaftingen, E. A mammalian protein homologous to fructosamine-3-kinase is a ketosamine-3-kinase acting on psicosamines and ribulosamines but not on fructosamines (2004), Diabetes, 52, 2888-2895.
[Gemayel 2007] Gemayel, R.; Fortpied, J.; Rzem, R.; Vertommen, D.; Veiga-da-Cunha, M.; van Schaftingen, E. Many fructosamine 3-kinase homologues in bacteria are ribulosamine/erythrulosamine 3-kinases potentially involved in protein deglycation (2007), FEBS J., 274, 4360-4374.
[Delplanque 2004] Delplanque, J.; Delpierre, G.; Opperdoes, F.R.; van Schaftingen, E. Tissue distribution and evolution of fructosamine 3-kinase and fructosamine 3-kinase-related protein (2004), J. Biol. Chem., 279, 46606-46613.
[Inaba 2018] Inaba, S.I.; Yamaguchi-Goto, M.; Tanaka-Takanaka, K.; Yonesu, K.; Sakurai, H.; Kubota, K.; Izumi, T. Enzymatic kinetics regarding reversible metabolism of CS-0777, a sphingosine 1-phosphate receptor modulator, via phosphorylation and dephosphorylation in humans (2018), Xenobiotica, 48, 258-268 .